PCBP2
Organism: Homo sapiens
Identifier: Q15366
Protein name: Poly(rC)-binding protein 2

Regulation collected from pathway and interaction resources:
1. MAPK1 (Mitogen-activated protein kinase 1) activates PCBP2 [PhosphoSite, SIGNOR, iPTMnet; PMID 17475908]
2. MAPK3 (Mitogen-activated protein kinase 3) activates PCBP2 [PhosphoSite, SIGNOR, iPTMnet; PMID 17475908]
3. NLRX1 (NLR family member X1) activates PCBP2 [SIGNOR; PMID 28956771]
4. Signalling regulators without a cited paper, each activates PCBP2: AKT1 [Wang]; ARAF, STK17A [PhosphoNetworks, Wang]
5. Signalling regulators without a cited paper, each acts on PCBP2: BCR [iPTMnet]
6. FOXP3 (Forkhead box protein P3) regulates transcription of PCBP2 [HTRIdb; PMID 20554955]
7. hsa-miR-34a targets the mRNA of PCBP2 [miRTarBase; PMID 24796666]
8. Phosphorylation at Ser173 by MAPK3 [PhosphoSite, SIGNOR; PMID 17475908]; MAPK1 [PhosphoSite, SIGNOR; PMID 17475908]
9. Phosphorylation at Ser189 by MAPK3 [PhosphoSite, SIGNOR; PMID 17475908]; MAPK1 [PhosphoSite, SIGNOR; PMID 17475908]
10. Phosphorylation at Thr213 by MAPK3 [PhosphoSite, SIGNOR; PMID 17475908]; MAPK1 [PhosphoSite, SIGNOR; PMID 17475908]
11. Phosphorylation at Ser272 by MAPK3 [PhosphoSite, SIGNOR; PMID 17475908]; MAPK1 [PhosphoSite, SIGNOR; PMID 17475908]
12. Binding partners, no direction known: HNRNPK [HPRD, Lit-BM-17, SPIKE; PMID 10772858, 16713569]; HNRNPL [HINT, HPRD, Lit-BM-17, SPIKE; PMID 10772858, 21623344, 8871564, 16713569]; PABPC1 [HPRD, Lit-BM-17, SPIKE; PMID 10373504, 16713569]; PCBP1 [AlzPathway, BioGRID, HPRD, Lit-BM-17, SPIKE; PMID 17900710, 19021541, 10373506, 16713569, 23640898]; PCBP2 [HINT, HPRD, Lit-BM-17; PMID 10772858, 16186123, 17526645, 22365833]; PRPF40A [HPRD, SPIKE; PMID 15231748, 16713569]; PTBP1 [HPRD, Lit-BM-17, SPIKE; PMID 10772858, 16713569]; QKI [HINT, HPRD, Lit-BM-17, SPIKE; PMID 34133714, 16713569]; SRSF3 [DOMINO, HPRD, Lit-BM-17, SPIKE; PMID 17183366]

Intercellular roles and location: intracellular